Olfr1242 (MGI:MGI:3031076)
Organism: Mus musculus
Type: Gene Ontology causal activity model

Annotated activities:
- Or4a70 acts causally upstream of or within sensory perception of smell [PMID 14611657]
- Or4a70 acts causally upstream of or within G protein-coupled receptor signaling pathway [PMID 14611657]
- Or4a70 has olfactory receptor activity [PMID 14611657]
Other statements:
- Or4a70 (located in membrane) [PMID 14611657]